2HG metabolic pathway
Magnetic Resonance Spectroscopy of IDH-mutated gliomas: current knowledge on the neurochemical profile. Francesca Branzoli, et al. Curr Opin Neurol. ;33(4):413-421. PMC7526653, F1

Illustration of IDH function change with cytosolic IDH1 and mitochondrial IDH2 mutations. IDH1 and IDH2 mutations do not occur at the same time. Dashed arrows indicate exchange of a metabolite between the mitochondria and the cytosol. Schematic based on previous publication [].2HG: 2-hydroxyglutarate; Glu: glutamate; Gln: glutamine; LDHA: lactate dehydrogenase A; NADP+: nicotinamide adenine dinucleotide phosphate; NADPH: nicotinamide adenine dinucleotide phosphate (reduced form); mut: mutated; WT: wild-type.

Possible Homo sapiens genes, matched automatically to the figure's text: LDHA, IDH2, IDH1
